GLI3 (GLI family zinc finger 3)
Homo sapiens, CollecTRI2

Regulator class: DNA-binding transcription factor
Content: signed links from curated resources and from text mining of abstracts (ExTRI2); counts in brackets are statements of an increase or a decrease

Activated targets (58):
- ASCL1 (achaete-scute family bHLH transcription factor 1): ExTRI2; PMID 31767679, 19048639
- BMI1 (BMI1 proto-oncogene, polycomb ring finger): ExTRI2; PMID 30272273
- BMP4 (bone morphogenetic protein 4): ExTRI2 (3 up, 0 down); PMID 30729724, 32174975, 24260306, 11472891
- BMP7 (bone morphogenetic protein 7): ExTRI2; PMID 11472891
- CD44 (CD44 molecule (IN blood group)): ExTRI2; PMID 30272273
- CD5 (CD5 molecule): ExTRI2, GEREDB; PMID 19667090
- CDKN2C (cyclin dependent kinase inhibitor 2C): Pavlidis2021; PMID 22465667
- CDO1 (cysteine dioxygenase type 1): ExTRI2; PMID 16169709
- COL10A1 (collagen type X alpha 1 chain): NTNU Curated; PMID 17328886
- CREB5 (cAMP responsive element binding protein 5): ExTRI2 (2 up, 0 down); PMID 30729724, 32174975
- CYP11A1 (cytochrome P450 family 11 subfamily A member 1): ExTRI2; PMID 25582983
- DCT (dopachrome tautomerase): ExTRI2; PMID 18397875
- DKK1 (dickkopf Wnt signaling pathway inhibitor 1): ExTRI2; PMID 21539829
- EBF1 (EBF transcription factor 1): ExTRI2; PMID 28533268
- EMX2 (empty spiracles homeobox 2): ExTRI2; PMID 17688467
- FGF10 (fibroblast growth factor 10): ExTRI2; PMID 16720875, 17467687
- FOS (Fos proto-oncogene, AP-1 transcription factor subunit): ExTRI2, GEREDB (2 up, 0 down); PMID 19729595
- FOXL1 (forkhead box L1): ExTRI2, GEREDB (2 up, 0 down); PMID 19049965
- GBX2 (gastrulation brain homeobox 2): ExTRI2; PMID 22371696
- GIPR (gastric inhibitory polypeptide receptor): ExTRI2; PMID 36971732
- GLI1 (GLI family zinc finger 1): ExTRI2, TFactS, SIGNOR, NTNU Curated, Pavlidis2021 (15 up, 11 down); PMID 10075717, 12435627, 16571352, 19667090, 14723851, 16254602, 16396903, 32245491 and 12 more
- GNA14 (G protein subunit alpha 14): Pavlidis2021; PMID 29415007
- GNAT3 (G protein subunit alpha transducin 3): Pavlidis2021; PMID 29415007
- GNRH1 (gonadotropin releasing hormone 1): ExTRI2 (2 up, 0 down); PMID 31767679
- HIP1 (huntingtin interacting protein 1): Pavlidis2021; PMID 16571352
- HOXA13 (homeobox A13): ExTRI2; PMID 23239739
- HOXD11 (homeobox D11): ExTRI2; PMID 23239739
- HSD11B2 (hydroxysteroid 11-beta dehydrogenase 2): ExTRI2; PMID 27379371
- IGF1 (insulin like growth factor 1): ExTRI2; PMID 24548465
- JAG1 (jagged canonical Notch ligand 1): ExTRI2 (2 up, 0 down); PMID 16169709
- MITF (melanocyte inducing transcription factor): ExTRI2; PMID 18397875
- MUC5AC (mucin 5AC, oligomeric mucus/gel-forming): ExTRI2; PMID 25166306
- NEUROG2 (neurogenin 2): ExTRI2 (2 up, 1 down); PMID 30729724, 32174975, 15880651
- NOS2 (nitric oxide synthase 2): ExTRI2, NTNU Curated, Pavlidis2021 (1 up, 1 down); PMID 19667090
- PAPPA (pappalysin 1): ExTRI2; PMID 37460016, 22848124
- PAX1 (paired box 1): ExTRI2; PMID 14602680
- PAX5 (paired box 5): ExTRI2; PMID 28533268
- PAX9 (paired box 9): ExTRI2 (2 up, 0 down); PMID 16169709, 14602680
- PGPEP1 (pyroglutamyl-peptidase I): ExTRI2 (2 up, 0 down); PMID 15230094, 12202745
- POU5F1 (POU class 5 homeobox 1): ExTRI2; PMID 30272273
- PTCH1 (patched 1): ExTRI2, SIGNOR, GEREDB, NTNU Curated, Pavlidis2021 (16 up, 4 down); PMID 16571352, 17419683, 19860666, 10077605, 15087129, 28533268, 24276242, 20814245 and 3 more
- PTCH2 (patched 2): ExTRI2, TFactS, DoRothEA_A (2 up, 1 down); PMID 14691458, 29109083
- PTGDR (prostaglandin D2 receptor): ExTRI2; PMID 34517880
- PVR (PVR cell adhesion molecule): ExTRI2; PMID 11983699
- RBP1 (retinol binding protein 1): ExTRI2, Pavlidis2021; PMID 19667090
- RNASE2 (ribonuclease A family member 2): ExTRI2; PMID 22046263
- SLC2A1 (solute carrier family 2 member 1): ExTRI2 (3 up, 0 down); PMID 34517880, 36890562, 34666792
- SMO (smoothened, frizzled class receptor): TRRUST, Pavlidis2021 (1 up, 1 down); PMID 15072830, 24276242
- SNAI1 (snail family transcriptional repressor 1): ExTRI2; PMID 29915286
- SOX10 (SRY-box transcription factor 10): ExTRI2; PMID 18397875
- STAR (steroidogenic acute regulatory protein): ExTRI2; PMID 33864885
- TGFB1 (transforming growth factor beta 1): ExTRI2; PMID 29915286
- TRPM5 (transient receptor potential cation channel subfamily M member 5): Pavlidis2021; PMID 29415007
- WNT5A (Wnt family member 5A): ExTRI2 (2 up, 0 down); PMID 31550480
- WNT7B (Wnt family member 7B): Pavlidis2021; PMID 21452227
- WNT8B (Wnt family member 8B): Pavlidis2021; PMID 21452227
- ZBTB16 (zinc finger and BTB domain containing 16): ExTRI2; PMID 32156750
- ZNF503 (zinc finger protein 503): ExTRI2, GEREDB; PMID 18351672

Repressed targets (41):
- RUNX2 (RUNX family transcription factor 2): ExTRI2; PMID 29311969, 22547067
- MYF5 (myogenic factor 5): ExTRI2, GEREDB (2 up, 2 down); PMID 15604102, 24044950
- RET (ret proto-oncogene): ExTRI2 (0 up, 3 down); PMID 19809516
- CDK6 (cyclin dependent kinase 6): ExTRI2, Pavlidis2021 (1 up, 5 down); PMID 22465667, 30093555
- COL1A1 (collagen type I alpha 1 chain): ExTRI2; PMID 29915286
- HCN3 (hyperpolarization activated cyclic nucleotide gated potassium channel 3): ExTRI2; PMID 21339645
- MYCN (MYCN proto-oncogene, bHLH transcription factor): ExTRI2, SIGNOR (0 up, 7 down); PMID 17419683, 19860666, 16396903
- WNT2 (Wnt family member 2): ExTRI2; PMID 15136151
- PITRM1 (pitrilysin metallopeptidase 1): ExTRI2, GEREDB, Pavlidis2021 (0 up, 3 down); PMID 19877269
- WNT11 (Wnt family member 11): ExTRI2 (0 up, 3 down); PMID 19809516
- IGFBP1 (insulin like growth factor binding protein 1): ExTRI2; PMID 24548465
- PTHLH (parathyroid hormone like hormone): ExTRI2, GEREDB (2 up, 2 down); PMID 16284117, 19389374
- SLIT2 (slit guidance ligand 2): ExTRI2; PMID 23042737
- SALL1 (spalt like transcription factor 1): ExTRI2; PMID 16396903
- VIM (vimentin): ExTRI2; PMID 29915286
- FGF8 (fibroblast growth factor 8): ExTRI2, SIGNOR, GEREDB (0 up, 6 down); PMID 12435361, 16922921, 17688467, 18480159, 16359493, 22479201, 25848055
- SHH (sonic hedgehog signaling molecule): ExTRI2, GEREDB, Pavlidis2021 (5 up, 17 down); PMID 9152009, 18728187, 19906872, 9073443, 20426846, 14602680, 28533268, 29361554 and 13 more
- NKX6-1 (NK6 homeobox 1): ExTRI2; PMID 17026983
- TAS1R3 (taste 1 receptor member 3): ExTRI2, Pavlidis2021 (0 up, 3 down); PMID 29415007
- ABCC11 (ATP binding cassette subfamily C member 11): ExTRI2; PMID 32708452
- PAX2 (paired box 2): ExTRI2; PMID 16396903
- HAND2 (heart and neural crest derivatives expressed 2): ExTRI2, Pavlidis2021 (0 up, 2 down); PMID 11850405
- VMP1 (vacuole membrane protein 1): ExTRI2, TRRUST (1 up, 1 down); PMID 22535956, 33318473
- CDA (cytidine deaminase): ExTRI2; PMID 32708452
- CBX3 (chromobox 3): ExTRI2; PMID 34936293
- HAS2 (hyaluronan synthase 2): ExTRI2; PMID 23313125
- FOXF1 (forkhead box F1): ExTRI2, GEREDB (2 up, 1 down); PMID 19049965, 15136151, 28286175
- KIT (KIT proto-oncogene, receptor tyrosine kinase): ExTRI2 (1 up, 1 down); PMID 27793025, 21339645
- GREM1 (gremlin 1, DAN family BMP antagonist): ExTRI2; PMID 22465667, 34928956
- HOXD13 (homeobox D13): ExTRI2, GEREDB (1 up, 2 down); PMID 19925654, 10969736, 23239739
- IHH (Indian hedgehog signaling molecule): ExTRI2; PMID 29311969
- SOX9 (SRY-box transcription factor 9): ExTRI2; PMID 23994639
- SAMHD1 (SAM and HD domain containing deoxynucleoside triphosphate triphosphohydrolase 1): ExTRI2; PMID 32708452
- GLI2 (GLI family zinc finger 2): ExTRI2 (1 up, 3 down); PMID 16396903, 21747117
- TP53 (tumor protein p53): ExTRI2 (0 up, 3 down); PMID 22227409
- LGR5 (leucine rich repeat containing G protein-coupled receptor 5): ExTRI2; PMID 29415007
- CTNNB1 (catenin beta 1): ExTRI2, Pavlidis2021 (1 up, 2 down); PMID 21452227, 17331723, 17912034
- BCL2 (BCL2 apoptosis regulator): ExTRI2, GEREDB, NTNU Curated (0 up, 4 down); PMID 14555646, 32829375
- HLA-G (major histocompatibility complex, class I, G): ExTRI2, TRRUST (0 up, 2 down); PMID 23592762
- CCND1 (cyclin D1): ExTRI2, SIGNOR, Pavlidis2021 (5 up, 4 down); PMID 17419683, 19860666, 22465667, 16396903, 31066230, 18559511, 21976438, 37868974
- TNFRSF10A (TNF receptor superfamily member 10a): ExTRI2, HTRI, Pavlidis2021 (0 up, 5 down); PMID 20562908

Targets with no sign in the literature, given a positive sign by the database's default rules (33):
- ALX4 (ALX homeobox 4): ExTRI2; PMID 16039644
- ANGPT1 (angiopoietin 1): ExTRI2; PMID 24044950
- APAF1 (apoptotic peptidase activating factor 1): ExTRI2; PMID 32829375
- BID (BH3 interacting domain death agonist): ExTRI2; PMID 32829375
- BOK (BCL2 family apoptosis regulator BOK): ExTRI2; PMID 22281533
- CALB2 (calbindin 2): ExTRI2; PMID 22371696
- CCND2 (cyclin D2): ExTRI2; PMID 37868974
- CDH1 (cadherin 1): ExTRI2; PMID 27634330
- CRTAP (cartilage associated protein): ExTRI2; PMID 32829375
- CXCL9 (C-X-C motif chemokine ligand 9): ExTRI2; PMID 19667090
- DACH1 (dachshund family transcription factor 1): ExTRI2; PMID 9915577
- DLX5 (distal-less homeobox 5): ExTRI2; PMID 22547067
- FOXA1 (forkhead box A1): ExTRI2; PMID 22281533
- FOXD1 (forkhead box D1): ExTRI2; PMID 28286175
- FOXD2 (forkhead box D2): ExTRI2; PMID 28286175
- FOXF2 (forkhead box F2): ExTRI2; PMID 28286175
- FOXG1 (forkhead box G1): ExTRI2; PMID 19048639
- HES1 (hes family bHLH transcription factor 1): ExTRI2; PMID 34928956
- IRX3 (iroquois homeobox 3): ExTRI2; PMID 28467430
- MTHFR (methylenetetrahydrofolate reductase): ExTRI2; PMID 32829375
- NKX2-1 (NK2 homeobox 1): ExTRI2; PMID 19048639
- OLIG2 (oligodendrocyte transcription factor 2): ExTRI2; PMID 15880651, 19048639
- OSR1 (odd-skipped related transcription factor 1): ExTRI2; PMID 28501478
- PCNA (proliferating cell nuclear antigen): ExTRI2; PMID 19574535
- PON1 (paraoxonase 1): ExTRI2; PMID 30272273
- SOST (sclerostin): ExTRI2; PMID 23994639
- SOSTDC1 (sclerostin domain containing 1): ExTRI2; PMID 23994639
- SOX8 (SRY-box transcription factor 8): ExTRI2; PMID 22281533
- SREBF1 (sterol regulatory element binding transcription factor 1): ExTRI2; PMID 26010061
- TBX3 (T-box transcription factor 3): ExTRI2; PMID 24260306
- TP63 (tumor protein p63): ExTRI2; PMID 18292212
- TYMP (thymidine phosphorylase): ExTRI2; PMID 24044950
- WNT7A (Wnt family member 7A): ExTRI2; PMID 22281533
